hexaprenyl diphosphate synthase [geranylgeranyl-diphosphate specific]
Rhea reaction RHEA:27555

Enzyme classification: EC 2.5.1.82, hexaprenyl diphosphate synthase [geranylgeranyl-diphosphate specific]
Equation: 2 isopentenyl diphosphate + (2E,6E,10E)-geranylgeranyl diphosphate = all-trans-hexaprenyl diphosphate + 2 diphosphate
Left side:
- 2 x isopentenyl diphosphate [isopentenyl diphosphate(3−)]: CHEBI:128769; formula C5H9O7P2, charge -3; SMILES C=C(C)CCOP(=O)([O-])OP(=O)([O-])[O-]
- (2E,6E,10E)-geranylgeranyl diphosphate [2-trans,6-trans,10-trans-geranylgeranyl diphosphate(3−)]: CHEBI:58756; formula C20H33O7P2, charge -3; SMILES CC(C)=CCC/C(C)=C/CC/C(C)=C/CC/C(C)=C/COP(=O)([O-])OP(=O)([O-])[O-]
Right side:
- all-trans-hexaprenyl diphosphate [all-trans-hexaprenyl diphosphate(3−)]: CHEBI:58179; formula C30H49O7P2, charge -3; SMILES CC(C)=CCC/C(C)=C/CC/C(C)=C/CC/C(C)=C/CC/C(C)=C/CC/C(C)=C/COP(=O)([O-])OP(=O)([O-])[O-]
- 2 x diphosphate [diphosphate(3−)]: CHEBI:33019; formula HO7P2, charge -3; SMILES O=P([O-])([O-])OP(=O)([O-])O
Reaction SMILES (left to right): C=C(C)CCOP(=O)([O-])OP(=O)([O-])[O-].C=C(C)CCOP(=O)([O-])OP(=O)([O-])[O-].CC(C)=CCC/C(C)=C/CC/C(C)=C/CC/C(C)=C/COP(=O)([O-])OP(=O)([O-])[O-]>>CC(C)=CCC/C(C)=C/CC/C(C)=C/CC/C(C)=C/CC/C(C)=C/CC/C(C)=C/COP(=O)([O-])OP(=O)([O-])[O-].O=P([O-])([O-])OP(=O)([O-])O.O=P([O-])([O-])OP(=O)([O-])O
Status: approved, chemically balanced.
Gene Ontology function: GO:0052922 hexaprenyl diphosphate synthase (geranylgeranyl-diphosphate specific) activity
Cross-references: KEGG R09246; MetaCyc RXN-11485

Enzymes curated in Swiss-Prot (1 proteins, 1 organisms):
- Saccharolobus solfataricus (strain ATCC 35092 / DSM 1617 / JCM 11322 / P2) (Sulfolobus solfataricus): gdS-2, Hexaprenyl pyrophosphate synthase (Q97W92; experimental; PMID:11790729, PMID:16291686)

Literature: PMID:12372398, PMID:16291686, PMID:11790729
